1-Deoxy-D-xylulose 5-phosphate synthase 1 (1-deoxy-D-xylulose 5-phosphate synthase 1, DXPS1, UniProt A0A1I9LTC7)

Organism: Arabidopsis thaliana

Reactions catalysed
D-Glyceraldehyde 3-phosphate + Pyruvic acid => 1-Deoxy-D-xylulose 5-phosphate